YPT6 (SGD:S000004252)
Organism: Saccharomyces cerevisiae S288C
Type: Gene Ontology causal activity model

Annotated activities:
- YPT6 has GTPase activity [PMID 11210571]
- YPT6 acts in retrograde transport, vesicle recycling within Golgi [PMID 12401784]
- YPT6 acts in macroautophagy (part of cellular response to heat) [PMID 27462928]
- YPT6 acts in retrograde vesicle-mediated transport, Golgi to endoplasmic reticulum [PMID 12401784]
- YPT6 acts in protein localization to phagophore assembly site (part of cellular response to heat (part of cellular response to nitrogen starvation); input ATG9) [PMID 27462928]
- YPT6 acts in cytoplasm to vacuole targeting by the Cvt pathway [PMID 27462928]
- YPT6 acts in cytoplasm to vacuole targeting by the Cvt pathway (part of cellular response to heat (part of cellular response to nitrogen starvation)) [PMID 27462928]
- YPT6 acts in protein-containing complex localization (part of cellular response to heat (part of cellular response to nitrogen starvation); occurs in phagophore assembly site; input GARP complex) [PMID 27462928]
- YPT6 acts in Golgi to endosome transport [PMID 8923208]
- YPT6 acts in macroautophagy [PMID 27462928]
- YPT6 acts in retrograde transport, endosome to Golgi [PMID 9880327]
Other statements:
- YPT6 (located in Golgi apparatus) [PMID 24194547]
- YPT6 (located in cis-Golgi network) [PMID 24924636]
- YPT6 (located in cytosol) [PMID 24924636]